PutR - Bacillales
Bacillales, RegPrecise 3

Biological process: Proline utilization
Effector: Proline
Regulator family: SrmR
Regulator type: Transcription factor
Regulation mode: activator
Genomes: Bacillus subtilis subsp. subtilis str. 168 (4 genes); Bacillus licheniformis DSM 13 (4 genes); Bacillus pumilus SAFR-032 (3 genes); Bacillus amyloliquefaciens FZB42 (4 genes)
Most common sites: TTGTGGCAAACCCACAA, TTGTGGAAAAACCACAA, TTGTGATAAAACCACAA, TTGTGGTAAAACCACAA

Regulated gene orthologs, most conserved first:
- putB (Proline dehydrogenase (EC 1.5.99.8)): 4 of 4 genomes (BSU03200, BLi00373, BPUM_0300, RBAM_003440)
- putC (Delta-1-pyrroline-5-carboxylate dehydrogenase (EC 1.5.1.12)): 4 of 4 genomes (BSU03210, BLi00374, BPUM_0301, RBAM_003450)
- putR (Putative transcriptional regulator of proline utilization): 4 of 4 genomes (BSU03230, BLi00376, BPUM_0302, RBAM_003470)
- putP (Proline/sodium symporter (TC 2.A.21.2.1)): 3 of 4 genomes (BSU03220, BLi00375, RBAM_003460)
